Type: protein
Organism: Homo sapiens

Curated causal relations that act on it:
- AKT (protein family: AKT1, AKT2, AKT3) stabilizes [this protein] by phosphorylation at Ser392 (GGEPRAHsKAQEDAW).
  Evidence (PMID 33148467; Homo sapiens, BxPC-3 cell): HSPA1A was found to associate with [this protein]. Furthermore, we found that phosphorylation of [this protein] at S392 by AKT decreased the binding of [this protein] to HSPA1A, resulting in [this protein] accumulation.  AKT phosphorylates [this protein] at S392 and promotes [this protein] stability
- AKT1 (RAC-alpha serine/threonine-protein kinase) stabilizes [this protein] by phosphorylation at Ser392 (GGEPRAHsKAQEDAW).
  Evidence (PMID 33148467; Homo sapiens, BxPC-3 cell): HSPA1A was found to associate with [this protein]. Furthermore, we found that phosphorylation of [this protein] at S392 by AKT decreased the binding of [this protein] to HSPA1A, resulting in [this protein] accumulation.  AKT phosphorylates [this protein] at S392 and promotes [this protein] stability
- HSPA1A (Heat shock 70 kDa protein 1A) destabilizes [this protein] by binding.
  Evidence (PMID 33148467): HSPA1A binds unphosphorylated [this protein] and promotes its degradation

Regulated entity: ACOT4
Identifier: Q8N9L9
Protein name: Peroxisomal succinyl-coenzyme A thioesterase